Candidate Homo sapiens genes, from OCR of the figure and alias matching: EMP1, HMGB1, IRF6, TLR4, RELA, SYT1, GORASP1, WNK1, NFKB1, TNF, IL6, IL1A, IL1B

Caption: HMGB1/TLR4/NF-κB signaling pathway activation induced by LPS, and the protective mechanism of TMP. HMGB1, high mobility group box 1; IL, interleukin; LPS, lipopolysaccharide; NF-κB, nuclear factor kappa-B; TLR4, Toll-like receptor 4; TNF-α, tumor necrosis factor-α; TMP, tetramethylpyrazine
Paper: Tetramethylpyrazine mitigates lipopolysaccharide-induced acute lung injury by inhibiting the HMGB1/TLR4/NF-κB signaling pathway in mice. Xu He, et al. J Thorac Dis. 2025 Mar 26;17(3). PMC11986780, F7
Pathway figure: HMGB1/TLR4/NFKB signaling pathway activation induced by LPS, and the protective mechanism of TMP
